Dock8 (MGI:MGI:1921396)
GO-CAM causal activity model. Organism: Mus musculus.

Annotated activities:
- Dock8 has guanyl-nucleotide exchange factor activity; input Cdc42 [direct assay: PMID 22461490]
- Dock8 acts causally upstream of or within dendritic cell migration [mutant phenotype: PMID 22461490]
- Dock8 acts causally upstream of or within immunological synapse formation [mutant phenotype: PMID 22006977]
- Dock8 acts causally upstream of or within memory T cell proliferation [sequence orthology: GO_REF:0000008]
- Dock8 acts causally upstream of or within negative regulation of T cell apoptotic process [mutant phenotype: PMID 21969276]
Other statements:
- Dock8 (located in cell leading edge) [direct assay: PMID 22461490]